Organism: Homo sapiens
Source: PhosphoSitePlus regulatory sites

Modified sites with a known effect (3):
- Y94 phosphorylation: SILKANEySFKVPEF | function: enzymatic activity, inhibited | PMID 24962578
- K202 acetylation: HPNDYFSkEASKLYF | domain PP2C | function: molecular association, regulation | process: cell growth, induced | protein binding: PDHA1 (induced) | note: glycolysis, cancer cell proliferation | PMID 24486017
- Y381 phosphorylation: DQLNDNEyTKFIPPN | domain PP2C | function: molecular association, regulation | protein binding: SIRT3 (disrupted); ACAT1 (induced) | PMID 24486017

Protein: PDP1 (pyruvate dehydrogenase phosphatase catalytic subunit 1)
Protein type: EC 3.1.3.43; Mitochondrial; Motility/polarity/chemotaxis; PHOSPHATASE; Protein phosphatase, Ser/Thr (non-receptor)
UniProt: Q9P0J1
